Organism: Ehrlichia ruminantium (strain Welgevonden)

Member: Phosphomethylpyrimidine synthase, gene thiC (Erum2970), UniProt Q5HBN2, EC 4.1.99.17
  5-amino-1-(5-phospho-beta-D-ribosyl)imidazole + S-adenosyl-L-methionine = 4-amino-2-methyl-5-(phosphooxymethyl)pyrimidine + CO + 5'-deoxyadenosine + formate + L-methionine + 3 H(+) [RHEA:24840]
  Cofactors: [4Fe-4S] cluster
  Evidence for the pathway: by sequence model

Pathway: thiamine diphosphate biosynthesis (cofactor biosynthesis) in Ehrlichia ruminantium (strain Welgevonden).
